Methotrexate (part 1 of 4)
Rattus norvegicus, Comparative Toxicogenomics Database, MeSH D008727

Methotrexate results in decreased expression of mRNA:
- Acp3, Alas2, Alox12, Bmal1, Cdc25b, Cdkn3, Col5a3, Fbln5, Gucy1b2, Hacl1, Igfbp3, Islr, Kif2c, Lig1, Lsp1, Ngef, Nid2, Npr1, Pknox2, Prph, Pth2r, Rfc3, Septin4, Slc19a2 (PMID 16005536)
- Acaa1a, Acox1, Alb, Aldh1a7, Ces1d, Cxcl10, Cyp1a2, Cyp3a23-3a1, Cyp4a1, Cyp7a1, Ehhadh, Fabp1, Fga, Gsta2, Hmgcs2, Kng1, Lipc, Nqo1, Nr1h4, Obp3, Pon1, Slc10a1, Ttr (PMID 15120968)
- Acly, Alox15, Bpgm, Fasn, HBA1, Hba-a1, Hbb-b1, Mid1ip1, Rsad2, Slc4a1, Tk1, Tubb6, Ube2c, Ybx3 (PMID 24136188)
- Dhfr, Gfap, Mthfr, Mtrr (PMID 30502384)
- Abcc2, Nr1i2, Nr1i3 (PMID 16925582)
- Hmox1, Nfe2l2, Pparg (PMID 28414158)
- Cyp11a1, Star (PMID 21213337)
- Nfkb1, Ocln (PMID 29027214)
- Bcl2 (PMID 18803016)
- Sirt1 (PMID 34737150)

Methotrexate results in increased expression of mRNA:
- Acer2, Aldh1a7, Ccne1, Cgref1, Ctsl, Enc1, Espn, F3, Fkbp5, Mybl2, Nek6, Pkp2, Pnpla2, Scn1b, Slc3a2, ZNF189 (PMID 16005536)
- Ass1, Comt, Hmox1, Igfbp5, Itih4, Kng2, Mt1a, Orm1, Pcyt1a, Prkcb, Rps6kb1 (PMID 15120968)
- Bcl2, Casp9, Gpx1, Il1b, Nos2, Sod1, Tlr2, Tnf, Tp53 (PMID 29027214)
- Il6r, Lbp, Proser2, RGD1559600, Zfp354a (PMID 24136188)
- Mmp2, Mmp9, Ptgs2, Rela (PMID 29935243)
- Casp12, Cycs, Ddit3 (PMID 37927177)
- Bax, Egfr (PMID 18803016)
- Fabp4, Sfrp1 (PMID 25187349)
- Keap1, Nos1 (PMID 37341015)
- Adora3 (PMID 17101059)
- Icam1 (PMID 20885979)
- Nfkb1 (PMID 36249937)
- Slc19a1 (PMID 30502384)
- Tlr4 (PMID 34737150)

Methotrexate results in increased expression of protein:
- Agt, Fos, Jun, Tlr4 (PMID 34737150)
- Casp3, Nos2, Ptgs2 (PMID 27269004)
- Cst3, Faslg, Lcn2 (PMID 29216766)
- Adora2a, Adora3 (PMID 17101059)
- Casp8, Ifnb1 (PMID 36482745)
- Csf3, Spp1 (PMID 31975554)
- Fshb, Lhb (PMID 21213337)
- Il6, Rela (PMID 18535404)
- Nfe2l2, Plk2 (PMID 35842499)
- Nlrp3, Pycard (PMID 37341015)
- Pparg, Sfrp1 (PMID 25187349)
- Bax (PMID 18803016)
- Becn1 (PMID 37450014)
- Dpp4 (PMID 39043351)
- Gpt (PMID 23424212)
- Gsdme (PMID 39988050)
- Hmox1 (PMID 31362085)
- Il1b (PMID 28414158)
- Mpo (PMID 20885979)
- Mtor (PMID 37927177)
- Oga (PMID 36249937)
- Prok2 (PMID 34340576)
- Slc12a1 (PMID 31039415)
- Tnf (PMID 20816014)
- Tnfrsf11a (PMID 37866152)
- Tp53 (PMID 19900424)
- Tyms (PMID 187325)

Methotrexate results in decreased expression of protein:
- Abcc2, Slc22a6, Slc22a8 (PMID 16925582)
- Alb, Nfe2l2, Pparg (PMID 28414158)
- Casp3, Dhfr, Gfap (PMID 30502384)
- Ddah1, Ddah2, Prmt1 (PMID 36890697)
- Abcb1a, Nos3 (PMID 32666843)
- Cat, Hmox1 (PMID 33720507)
- Cyp11a1, Star (PMID 21213337)
- Fshb, Lhb (PMID 34340576)
- Il10, Sirt1 (PMID 34737150)
- Bcl2 (PMID 18803016)
- Ctnnb1 (PMID 25187349)
- Il1b (PMID 18535404)
- Ppargc1a (PMID 37312617)

Methotrexate results in increased activity of protein:
- Casp3, Casp9 (PMID 28479099)
- Ggt1, Gpt (PMID 28414158)
- Ada (PMID 16325979)
- Aoc1 (PMID 20885979)
- Asns (PMID 6122150)
- Cat (PMID 23424212)
- Mpo (PMID 20816014)
- Nos2 (PMID 37866152)

Methotrexate results in decreased activity of protein:
- Cat, Gsr (PMID 28479099)
- G6pd (PMID 21213337)
- Nos2 (PMID 17666920)
- Slc19a1 (PMID 14612385)

Methotrexate results in increased phosphorylation of protein:
- Mapk1, Mapk3, Mapk8, Mapk9 (PMID 20885979)
- Mtor (PMID 36890697)

Methotrexate results in increased expression of:
- Il1b, Mpo, Tnf (PMID 26517535)

Methotrexate results in decreased phosphorylation of protein:
- Akt1 (PMID 39043351)
- Creb1 (PMID 31362085)

Methotrexate affects the expression of protein:
- Aqp2 (PMID 31039415)
- Tnf (PMID 18535404)

Methotrexate results in decreased expression of protein alternative form:
- Agt (PMID 34737150)

Methotrexate results in decreased secretion of protein:
- Il10 (PMID 20885979)

Methotrexate results in increased cleavage of protein:
- Parp1 (PMID 30502384)

Methotrexate affects the localization of protein:
- Rela (PMID 33720507)

Interactions in context:
- Nicorandil inhibits the reaction [Methotrexate results in decreased expression of ABCB1A protein] (PMID 32666843)
- ABCC1 protein results in increased transport of Methotrexate (PMID 21737571)
- ABCC2 protein results in increased export of Methotrexate (PMID 12608533)
- ABCC2 protein results in increased import of Methotrexate (PMID 19067394)
- Leucovorin inhibits the reaction [Methotrexate results in decreased expression of ABCC2 protein] (PMID 16925582)
- ABCG2 protein results in increased transport of Methotrexate (PMID 21737571)
- caffeic acid phenethyl ester inhibits the reaction [Methotrexate results in increased activity of ADA protein] (PMID 16325979)
- Perindopril inhibits the reaction [Methotrexate results in decreased expression of AGT protein alternative form] (PMID 34737150)
- Perindopril inhibits the reaction [Methotrexate results in increased expression of AGT protein] (PMID 34737150)
- Sitagliptin Phosphate inhibits the reaction [Methotrexate results in decreased phosphorylation of AKT1 protein] (PMID 39043351)
- Methotrexate inhibits the reaction [phenylhydrazine results in increased activity of ALAS2 protein] (PMID 2841940)
- Captopril inhibits the reaction [Methotrexate results in increased expression of and results in increased secretion of ALPL protein] (PMID 27269004)
- Methotrexate results in increased expression of and results in increased secretion of ALPL protein (PMID 27269004)
- Telmisartan inhibits the reaction [Methotrexate results in increased expression of and results in increased secretion of ALPL protein] (PMID 27269004)
- Acetylcysteine inhibits the reaction [Methotrexate results in increased activity of AOC1 protein] (PMID 20885979)
- Curcumin inhibits the reaction [Methotrexate results in increased activity of AOC1 protein] (PMID 20885979)
- Cycloheximide inhibits the reaction [Methotrexate results in increased activity of ASNS protein] (PMID 6122150)
- [Methotrexate co-treated with Leucovorin] results in increased expression of AXIN2 mRNA (PMID 25187349)
- 18alpha-glycyrrhetinic acid inhibits the reaction [Methotrexate results in increased expression of BAX protein] (PMID 28414158)
- 5,7,3',4'-tetramethylluteolin inhibits the reaction [Methotrexate results in increased expression of BAX protein] (PMID 33530773)
- [Aspartame co-treated with Methotrexate] results in increased expression of BAX mRNA (PMID 25009784)
- [Aspartame co-treated with Methotrexate] results in increased expression of BAX protein (PMID 25009784)
- Carnitine inhibits the reaction [Methotrexate results in increased expression of BAX protein] (PMID 37312617)
- Chlorogenic Acid inhibits the reaction [Methotrexate results in increased expression of BAX protein] (PMID 28479099)
- Liraglutide inhibits the reaction [Methotrexate results in increased expression of BAX protein] (PMID 31362085)
- Methotrexate inhibits the reaction [Freund's Adjuvant results in increased expression of BAX protein] (PMID 30025850)
- sinapinic acid inhibits the reaction [Methotrexate results in increased expression of BAX protein] (PMID 33720507)
- TGFA protein inhibits the reaction [Methotrexate results in increased expression of BAX mRNA] (PMID 18803016)
- TGFA protein inhibits the reaction [Methotrexate results in increased expression of BAX protein] (PMID 18803016)
- 18alpha-glycyrrhetinic acid inhibits the reaction [Methotrexate results in decreased expression of BCL2 protein] (PMID 28414158)
- 5,7,3',4'-tetramethylluteolin inhibits the reaction [Methotrexate results in decreased expression of BCL2 protein] (PMID 33530773)
- [Aspartame co-treated with Methotrexate] results in decreased expression of BCL2 mRNA (PMID 25009784)
- [Aspartame co-treated with Methotrexate] results in decreased expression of BCL2 protein (PMID 25009784)
- Carnitine inhibits the reaction [Methotrexate results in decreased expression of BCL2 protein] (PMID 37312617)
- Chlorogenic Acid inhibits the reaction [Methotrexate results in decreased expression of BCL2 protein] (PMID 28479099)
- Liraglutide inhibits the reaction [Methotrexate results in decreased expression of BCL2 protein] (PMID 31362085)
- Methotrexate inhibits the reaction [Freund's Adjuvant results in decreased expression of BCL2 protein] (PMID 30025850)
- sinapinic acid inhibits the reaction [Methotrexate results in decreased expression of BCL2 protein] (PMID 33720507)
- TGFA protein inhibits the reaction [Methotrexate results in decreased expression of BCL2 mRNA] (PMID 18803016)
- TGFA protein inhibits the reaction [Methotrexate results in decreased expression of BCL2 protein] (PMID 18803016)
- bisphenol A diglycidyl ether inhibits the reaction [eicosapentaenoic acid ethyl ester inhibits the reaction [Methotrexate results in increased expression of BECN1 protein]] (PMID 37450014)
- eicosapentaenoic acid ethyl ester inhibits the reaction [Methotrexate results in increased expression of BECN1 protein] (PMID 37450014)
- [Methotrexate co-treated with Leucovorin] results in increased expression of BGLAP mRNA (PMID 25187349)
- Buspirone inhibits the reaction [Methotrexate results in increased cleavage of CASP1 protein] (PMID 37341015)
- Cannabidiol inhibits the reaction [Methotrexate results in increased expression of CASP12 mRNA] (PMID 37927177)
- 5,7,3',4'-tetramethylluteolin inhibits the reaction [Methotrexate results in increased expression of CASP3 protein] (PMID 33530773)
- [Aspartame co-treated with Methotrexate] results in increased expression of CASP3 mRNA (PMID 25009784)
- [Aspartame co-treated with Methotrexate] results in increased expression of CASP3 protein modified form (PMID 25009784)
- bisphenol A diglycidyl ether inhibits the reaction [eicosapentaenoic acid ethyl ester inhibits the reaction [Methotrexate results in increased expression of CASP3 protein]] (PMID 37450014)
- Captopril inhibits the reaction [Methotrexate results in increased expression of CASP3 protein] (PMID 27269004)
- Carnitine inhibits the reaction [Methotrexate results in increased expression of CASP3 protein] (PMID 37312617)
- Chlorogenic Acid inhibits the reaction [Methotrexate results in increased activity of CASP3 protein] (PMID 28479099)
- DHFR protein inhibits the reaction [Methotrexate results in decreased expression of CASP3 protein] (PMID 30502384)
- eicosapentaenoic acid ethyl ester inhibits the reaction [Methotrexate results in increased expression of CASP3 protein] (PMID 37450014)
- Folic Acid inhibits the reaction [Methotrexate results in decreased expression of CASP3 protein] (PMID 30502384)
- Liraglutide inhibits the reaction [Methotrexate results in increased expression of and results in increased activity of CASP3 protein] (PMID 31362085)
- Melatonin inhibits the reaction [Methotrexate results in increased expression of and results in increased cleavage of CASP3 protein] (PMID 36890697)
- Methotrexate inhibits the reaction [Freund's Adjuvant results in increased expression of CASP3 protein] (PMID 30025850)
- Methotrexate results in increased expression of and results in increased activity of CASP3 protein (PMID 31362085)
- Methotrexate results in increased expression of and results in increased cleavage of CASP3 protein (PMID 36890697, 37341015)
- pinostrobin inhibits the reaction [Methotrexate results in increased activity of CASP3 protein] (PMID 37866152)
- procyanidin B2 inhibits the reaction [Methotrexate results in increased expression of CASP3 protein] (PMID 39988050)
- Quercetin inhibits the reaction [Methotrexate results in increased expression of CASP3 protein] (PMID 39988050)
- sinapinic acid inhibits the reaction [Methotrexate affects the localization of CASP3 protein] (PMID 33720507)
- sinapinic acid inhibits the reaction [Methotrexate results in increased expression of CASP3 protein] (PMID 33720507)
- Telmisartan inhibits the reaction [Methotrexate results in increased expression of CASP3 protein] (PMID 27269004)
- vanillin inhibits the reaction [Methotrexate results in increased activity of CASP3 protein] (PMID 29216766)
- ramelteon inhibits the reaction [Methotrexate results in increased expression of CASP8 protein] (PMID 36482745)
- Cannabidiol inhibits the reaction [Methotrexate results in increased expression of CASP9 mRNA] (PMID 37927177)
- Chlorogenic Acid inhibits the reaction [Methotrexate results in increased activity of CASP9 protein] (PMID 28479099)
- 5,7,3',4'-tetramethylluteolin inhibits the reaction [Methotrexate results in decreased activity of CAT protein] (PMID 33530773)
- [agomelatine co-treated with Methotrexate] results in increased activity of CAT protein (PMID 31975554)
- [Aspartame co-treated with Methotrexate] results in increased activity of CAT protein (PMID 25009784)
- Chlorogenic Acid inhibits the reaction [Methotrexate results in decreased activity of CAT protein] (PMID 28479099)
- Methotrexate inhibits the reaction [Freund's Adjuvant results in decreased activity of CAT protein] (PMID 32061742)
- Methotrexate inhibits the reaction [Methotrexate results in increased activity of CAT protein] (PMID 23424212)
- pinostrobin inhibits the reaction [Methotrexate results in decreased activity of CAT protein] (PMID 37866152)
- sinapinic acid inhibits the reaction [Methotrexate results in decreased expression of CAT protein] (PMID 33720507)
- Methotrexate inhibits the reaction [Freund's Adjuvant results in increased expression of CCL2 mRNA] (PMID 27613480)
- Methotrexate inhibits the reaction [Freund's Adjuvant results in increased expression of CCL2 protein] (PMID 27613480)
- Methotrexate inhibits the reaction [Freund's Adjuvant results in increased secretion of CCL2 protein] (PMID 27613480)
- [Methotrexate co-treated with Leucovorin] results in increased expression of CCND1 mRNA (PMID 25187349)
- Liraglutide inhibits the reaction [Methotrexate results in decreased phosphorylation of CREB1 protein] (PMID 31362085)
- agomelatine inhibits the reaction [Methotrexate results in increased expression of CSF3 protein] (PMID 31975554)
- vanillin inhibits the reaction [Methotrexate results in increased expression of CST3 protein] (PMID 29216766)
- [Methotrexate co-treated with Leucovorin] results in increased expression of CTNNB1 protein (PMID 25187349)
- Methotrexate inhibits the reaction [Freund's Adjuvant results in increased expression of CXCL2 protein] (PMID 32061742)
- Cannabidiol inhibits the reaction [Methotrexate results in increased expression of CYCS mRNA] (PMID 37927177)
- Leucovorin affects the reaction [Methotrexate results in decreased expression of CYP11A1 mRNA] (PMID 21213337)
- Leucovorin affects the reaction [Methotrexate results in decreased expression of CYP11A1 protein] (PMID 21213337)
- Melatonin inhibits the reaction [Methotrexate results in decreased expression of DDAH1 protein] (PMID 36890697)
- Melatonin inhibits the reaction [Methotrexate results in decreased expression of DDAH2 protein] (PMID 36890697)
- Cannabidiol inhibits the reaction [Methotrexate results in increased expression of DDIT3 mRNA] (PMID 37927177)
- DHFR protein inhibits the reaction [Methotrexate results in decreased expression of GFAP mRNA] (PMID 30502384)
- DHFR protein inhibits the reaction [Methotrexate results in decreased expression of MTHFR mRNA] (PMID 30502384)
- DHFR protein inhibits the reaction [Methotrexate results in decreased expression of MTRR mRNA] (PMID 30502384)
- DHFR protein inhibits the reaction [Methotrexate results in increased cleavage of PARP1 protein] (PMID 30502384)
- Folic Acid inhibits the reaction [Methotrexate results in decreased expression of DHFR mRNA] (PMID 30502384)
- Sitagliptin Phosphate inhibits the reaction [Methotrexate results in increased expression of DPP4 protein] (PMID 39043351)
- Methotrexate inhibits the reaction [phenylhydrazine results in increased activity of DUT protein] (PMID 2841940)
- Methotrexate inhibits the reaction [Freund's Adjuvant results in increased expression of ELANE protein] (PMID 32061742)
- Leucovorin inhibits the reaction [Methotrexate results in increased expression of FABP4 protein] (PMID 25187349)
- vanillin inhibits the reaction [Methotrexate results in increased expression of FASLG protein] (PMID 29216766)
- Perindopril inhibits the reaction [Methotrexate results in increased expression of FOS protein] (PMID 34737150)
- Leucovorin affects the reaction [Methotrexate results in increased expression of FSHB protein] (PMID 21213337)
- pinostrobin inhibits the reaction [Methotrexate results in increased expression of FSHB protein] (PMID 37866152)
- pyrrolidine dithiocarbamic acid inhibits the reaction [Methotrexate results in decreased expression of FSHB protein] (PMID 34340576)
- Leucovorin inhibits the reaction [Methotrexate results in decreased activity of G6PD protein] (PMID 21213337)
- Folic Acid inhibits the reaction [Methotrexate results in decreased expression of GFAP mRNA] (PMID 30502384)
- 18alpha-glycyrrhetinic acid inhibits the reaction [Methotrexate results in increased activity of GGT1 protein] (PMID 28414158)
- Captopril inhibits the reaction [Methotrexate results in increased expression of and results in increased secretion of GOT1 protein] (PMID 27269004)
- Methotrexate results in increased expression of and results in increased secretion of GOT1 protein (PMID 27269004)
- Telmisartan inhibits the reaction [Methotrexate results in increased expression of and results in increased secretion of GOT1 protein] (PMID 27269004)
- 18alpha-glycyrrhetinic acid inhibits the reaction [Methotrexate results in increased activity of GPT protein] (PMID 28414158)
- 5,7,3',4'-tetramethylluteolin inhibits the reaction [Methotrexate results in increased activity of GPT protein] (PMID 33530773)
- Captopril inhibits the reaction [Methotrexate results in increased expression of and results in increased secretion of GPT protein] (PMID 27269004)
- Chlorogenic Acid inhibits the reaction [Methotrexate results in increased activity of GPT protein] (PMID 28479099)
- Liraglutide inhibits the reaction [Methotrexate results in increased expression of GPT protein] (PMID 31362085)
- Melatonin inhibits the reaction [Methotrexate results in increased expression of GPT protein] (PMID 36890697)
- Methotrexate results in increased expression of and results in increased secretion of GPT protein (PMID 27269004)
- procyanidin B2 inhibits the reaction [Methotrexate results in increased activity of GPT protein] (PMID 39988050)
- Quercetin inhibits the reaction [Methotrexate results in increased activity of GPT protein] (PMID 39988050)
- Resveratrol inhibits the reaction [Methotrexate results in increased expression of GPT protein] (PMID 23424212)
- sinapinic acid inhibits the reaction [Methotrexate results in increased expression of GPT protein] (PMID 33720507)
- Telmisartan inhibits the reaction [Methotrexate results in increased expression of and results in increased secretion of GPT protein] (PMID 27269004)
- procyanidin B2 inhibits the reaction [Methotrexate results in increased expression of GSDME protein] (PMID 39988050)
- Quercetin inhibits the reaction [Methotrexate results in increased expression of GSDME protein] (PMID 39988050)
- 5,7,3',4'-tetramethylluteolin inhibits the reaction [Methotrexate results in decreased activity of GSR protein] (PMID 33530773)
- [Aspartame co-treated with Methotrexate] results in decreased activity of GSR protein (PMID 25009784)
- Chlorogenic Acid inhibits the reaction [Methotrexate results in decreased activity of GSR protein] (PMID 28479099)
- 18alpha-glycyrrhetinic acid inhibits the reaction [Methotrexate results in decreased expression of HMOX1 mRNA] (PMID 28414158)
- bisphenol A diglycidyl ether inhibits the reaction [mangiferin inhibits the reaction [Methotrexate results in decreased expression of HMOX1 mRNA]] (PMID 36249937)
- Buspirone inhibits the reaction [Methotrexate results in decreased expression of HMOX1 mRNA] (PMID 37341015)
- Carnitine inhibits the reaction [Methotrexate results in decreased expression of HMOX1 protein] (PMID 37312617)
- Liraglutide inhibits the reaction [Methotrexate results in increased expression of HMOX1 protein] (PMID 31362085)
- mangiferin inhibits the reaction [Methotrexate results in decreased expression of HMOX1 mRNA] (PMID 36249937)
- sinapinic acid inhibits the reaction [Methotrexate results in decreased expression of HMOX1 protein] (PMID 33720507)
- Sitagliptin Phosphate inhibits the reaction [Methotrexate results in decreased expression of HMOX1 protein] (PMID 39043351)
- Acetylcysteine inhibits the reaction [Methotrexate results in increased expression of ICAM1 mRNA] (PMID 20885979)
- Curcumin inhibits the reaction [Methotrexate results in increased expression of ICAM1 mRNA] (PMID 20885979)
- ramelteon inhibits the reaction [Methotrexate results in increased expression of IFNB1 protein] (PMID 36482745)
- Acetylcysteine inhibits the reaction [Methotrexate results in decreased secretion of IL10 protein] (PMID 20885979)
- Curcumin inhibits the reaction [Methotrexate results in decreased secretion of IL10 protein] (PMID 20885979)
- Perindopril inhibits the reaction [Methotrexate results in decreased expression of IL10 protein] (PMID 34737150)
- Methotrexate inhibits the reaction [Freund's Adjuvant results in increased expression of IL17A mRNA] (PMID 27613480)
- Methotrexate inhibits the reaction [Freund's Adjuvant results in increased expression of IL17A protein] (PMID 27613480)
- vanillin inhibits the reaction [Methotrexate results in increased expression of IL18 protein] (PMID 29216766)
- 18alpha-glycyrrhetinic acid inhibits the reaction [Methotrexate results in increased expression of IL1B protein] (PMID 28414158)
- 5,7,3',4'-tetramethylluteolin inhibits the reaction [Methotrexate results in increased expression of IL1B protein] (PMID 33530773)
- bisphenol A diglycidyl ether inhibits the reaction [eicosapentaenoic acid ethyl ester inhibits the reaction [Methotrexate results in increased expression of IL1B protein]] (PMID 37450014)
- Buspirone inhibits the reaction [Methotrexate results in increased expression of IL1B protein] (PMID 37341015)
- eicosapentaenoic acid ethyl ester inhibits the reaction [Methotrexate results in increased expression of IL1B protein] (PMID 37450014)
- mangiferin inhibits the reaction [Methotrexate results in increased expression of IL1B protein] (PMID 36249937)
- Methotrexate inhibits the reaction [Freund's Adjuvant results in increased expression of IL1B mRNA] (PMID 27613480)
- Methotrexate inhibits the reaction [Freund's Adjuvant results in increased expression of IL1B protein] (PMID 27613480)
- Methotrexate inhibits the reaction [Freund's Adjuvant results in increased secretion of IL1B protein] (PMID 27613480)
- Methotrexate promotes the reaction [T 614 results in decreased expression of IL1B protein] (PMID 19019215)
- Nicorandil inhibits the reaction [Methotrexate results in increased expression of IL1B protein] (PMID 32666843)
- Perindopril inhibits the reaction [Methotrexate results in increased expression of IL1B protein] (PMID 34737150)
- pinostrobin inhibits the reaction [Methotrexate results in increased expression of IL1B protein] (PMID 37866152)
- procyanidin B2 inhibits the reaction [Methotrexate results in increased expression of IL1B protein] (PMID 39988050)
- Quercetin inhibits the reaction [Methotrexate results in increased expression of IL1B protein] (PMID 39988050)
- ramelteon inhibits the reaction [Methotrexate results in increased expression of IL1B protein] (PMID 36482745)
- Resveratrol inhibits the reaction [Methotrexate results in increased expression of IL1B] (PMID 26517535)
- sinapinic acid inhibits the reaction [Methotrexate results in increased expression of IL1B protein] (PMID 33720507)
- Buspirone inhibits the reaction [Methotrexate results in increased expression of IL6 protein] (PMID 37341015)
- Carnitine inhibits the reaction [Methotrexate results in increased expression of IL6 protein] (PMID 37312617)
